ACAP1 (Homo sapiens): relations recorded in PhosphoSitePlus

ACAP1 has its phosphorylation controlled by AKT1 [PMID 16256741, 27251275, 32541877].